A mathematical model


Rules and equations
- d(V)/dt = -(i_CaL + i_pCa + i_NaCa + i_Cab + i_Na + i_Nab + i_NaK + i_Kto_f + i_Kto_s + i_K1 + i_Ks + i_Kur + i_Kss + i_Kr + i_ClCa + i_stim)
- d(Cai)/dt = Bi * (J_leak + J_xfer - (J_up + J_trpn + (i_Cab + i_pCa - 2 * i_NaCa) * Acap * Cm / (2 * Vmyo * F)))
- d(Cass)/dt = Bss * (J_rel * VJSR / Vss - (J_xfer * Vmyo / Vss + i_CaL * Acap * Cm / (2 * Vss * F)))
- d(CaJSR)/dt = BJSR * (J_tr - J_rel)
- d(CaNSR)/dt = (J_up - J_leak) * Vmyo / VNSR - J_tr * VJSR / VNSR
- d(P_RyR)/dt = (-0.04) * P_RyR - 0.1 * i_CaL / i_CaL_max * exp((-(V - 5)^2) / 648)
- d(LTRPN_Ca)/dt = k_plus_ltrpn * Cai * (LTRPN_tot - LTRPN_Ca) - k_minus_ltrpn * LTRPN_Ca
- d(HTRPN_Ca)/dt = k_plus_htrpn * Cai * (HTRPN_tot - HTRPN_Ca) - k_minus_htrpn * HTRPN_Ca
- d(P_O1)/dt = k_plus_a * Cass^n * P_C1 + k_minus_b * P_O2 + k_minus_c * P_C2 - (k_minus_a * P_O1 + k_plus_b * Cass^m * P_O1 + k_plus_c * P_O1)
- d(P_O2)/dt = k_plus_b * Cass^m * P_O1 - k_minus_b * P_O2
- d(P_C2)/dt = k_plus_c * P_O1 - k_minus_c * P_C2
- d(O)/dt = alpha * C4 + Kpcb * I1 + 0.001 * (alpha * I2 - Kpcf * O) - (4 * beta * O + gamma * O)
- d(C2)/dt = 4 * alpha * C1 + 2 * beta * C3 - (beta * C2 + 3 * alpha * C2)
- d(C3)/dt = 3 * alpha * C2 + 3 * beta * C4 - (2 * beta * C3 + 2 * alpha * C3)
- d(C4)/dt = 2 * alpha * C3 + 4 * beta * O + 0.01 * (4 * Kpcb * beta * I1 - alpha * gamma * C4) + 0.002 * (4 * beta * I2 - Kpcf * C4) + 4 * beta * Kpcb * I3 - (3 * beta * C4 + alpha * C4 + 1 * gamma * Kpcf * C4)
- d(I1)/dt = gamma * O + 0.001 * (alpha * I3 - Kpcf * I1) + 0.01 * (alpha * gamma * C4 - 4 * beta * Kpcf * I1) - Kpcb * I1
- d(I2)/dt = 0.001 * (Kpcf * O - alpha * I2) + Kpcb * I3 + 0.002 * (Kpcf * C4 - 4 * beta * I2) - gamma * I2
- d(I3)/dt = 0.001 * (Kpcf * I1 - alpha * I3) + gamma * I2 + 1 * gamma * Kpcf * C4 - (4 * beta * Kpcb * I3 + Kpcb * I3)
- d(Nai)/dt = (-(i_Na + i_Nab + 3 * i_NaK + 3 * i_NaCa)) * Acap * Cm / (Vmyo * F)
- d(C_Na2)/dt = alpha_Na11 * C_Na3 + beta_Na12 * C_Na1 + alpha_Na3 * IC_Na2 - (beta_Na11 * C_Na2 + alpha_Na12 * C_Na2 + beta_Na3 * C_Na2)
- d(C_Na1)/dt = alpha_Na12 * C_Na2 + beta_Na13 * O_Na + alpha_Na3 * IF_Na - (beta_Na12 * C_Na1 + alpha_Na13 * C_Na1 + beta_Na3 * C_Na1)
- d(O_Na)/dt = alpha_Na13 * C_Na1 + beta_Na2 * IF_Na - (beta_Na13 * O_Na + alpha_Na2 * O_Na)
- d(IF_Na)/dt = alpha_Na2 * O_Na + beta_Na3 * C_Na1 + beta_Na4 * I1_Na + alpha_Na12 * IC_Na2 - (beta_Na2 * IF_Na + alpha_Na3 * IF_Na + alpha_Na4 * IF_Na + beta_Na12 * IF_Na)
- d(I1_Na)/dt = alpha_Na4 * IF_Na + beta_Na5 * I2_Na - (beta_Na4 * I1_Na + alpha_Na5 * I1_Na)
- d(I2_Na)/dt = alpha_Na5 * I1_Na - beta_Na5 * I2_Na
- d(IC_Na2)/dt = alpha_Na11 * IC_Na3 + beta_Na12 * IF_Na + beta_Na3 * IC_Na2 - (beta_Na11 * IC_Na2 + alpha_Na12 * IC_Na2 + alpha_Na3 * IC_Na2)
- d(IC_Na3)/dt = beta_Na11 * IC_Na2 + beta_Na3 * C_Na3 - (alpha_Na11 * IC_Na3 + alpha_Na3 * IC_Na3)
- d(Ki)/dt = (-(i_Kto_f + i_Kto_s + i_K1 + i_Ks + i_Kss + i_Kur + i_Kr - 2 * i_NaK)) * Acap * Cm / (Vmyo * F)
- d(ato_f)/dt = alpha_a * (1 - ato_f) - beta_a * ato_f
- d(ito_f)/dt = alpha_i_fast_transient_outward_potassium_current * (1 - ito_f) - beta_i_fast_transient_outward_potassium_current * ito_f
- d(ato_s)/dt = (ass - ato_s) / tau_ta_s
- d(ito_s)/dt = (iss - ito_s) / tau_ti_s
- d(nKs)/dt = alpha_n * (1 - nKs) - beta_n * nKs
- d(aur)/dt = (ass - aur) / tau_aur
- d(iur)/dt = (iss - iur) / tau_iur
- d(aKss)/dt = (ass - aKss) / tau_Kss
- d(iKss)/dt = 0
- d(C_K2)/dt = kf * C_K1 + beta_a1 * O_K - (kb * C_K2 + alpha_a1 * C_K2)
- d(C_K1)/dt = alpha_a0 * C_K0 + kb * C_K2 - (beta_a0 * C_K1 + kf * C_K1)
- d(O_K)/dt = alpha_a1 * C_K2 + beta_i_rapid_delayed_rectifier_potassium_current * I_K - (beta_a1 * O_K + alpha_i_rapid_delayed_rectifier_potassium_current * O_K)
- d(I_K)/dt = alpha_i_rapid_delayed_rectifier_potassium_current * O_K - beta_i_rapid_delayed_rectifier_potassium_current * I_K
- i_stim = {stim_amplitude if time >= stim_start and time <= stim_end and time - stim_start - floor((time - stim_start) / stim_period) * stim_period <= stim_duration; otherwise 0}
- Bi = (1 + CMDN_tot * Km_CMDN / (Km_CMDN + Cai)^2)^(-1)
- Bss = (1 + CMDN_tot * Km_CMDN / (Km_CMDN + Cass)^2)^(-1)
- BJSR = (1 + CSQN_tot * Km_CSQN / (Km_CSQN + CaJSR)^2)^(-1)
- J_rel = v1 * (P_O1 + P_O2) * (CaJSR - Cass) * P_RyR
- J_tr = (CaNSR - CaJSR) / tau_tr
- J_xfer = (Cass - Cai) / tau_xfer
- J_leak = v2 * (CaNSR - Cai)
- J_up = v3 * Cai^2 / (Km_up^2 + Cai^2)
- J_trpn = k_plus_htrpn * Cai * (HTRPN_tot - HTRPN_Ca) + k_plus_ltrpn * Cai * (LTRPN_tot - LTRPN_Ca) - (k_minus_htrpn * HTRPN_Ca + k_minus_ltrpn * LTRPN_Ca)
- P_C1 = 1 - (P_C2 + P_O1 + P_O2)
- i_CaL = g_CaL * O * (V - E_CaL)
- C1 = 1 - (O + C2 + C2 + C3 + C4 + I1 + I2 + I3)
- alpha = 0.4 * exp((V + 12) / 10) * (1 + 0.7 * exp((-(V + 40)^2) / 10) - 0.75 * exp((-(V + 20)^2) / 400)) / (1 + 0.12 * exp((V + 12) / 10))
- beta = 0.05 * exp((-(V + 12)) / 13)
- gamma = Kpc_max * Cass / (Kpc_half + Cass)
- Kpcf = 13 * (1 - exp((-(V + 14.5)^2) / 100))
- i_pCa = i_pCa_max * Cai^2 / (Km_pCa^2 + Cai^2)
- i_NaCa = k_NaCa * 1 / (K_mNa^3 + Nao^3) * 1 / (K_mCa + Cao) * 1 / (1 + k_sat * exp((eta - 1) * V * F / (R * T))) * (exp(eta * V * F / (R * T)) * Nai^3 * Cao - exp((eta - 1) * V * F / (R * T)) * Nao^3 * Cai)
- i_Cab = g_Cab * (V - E_CaN)
- E_CaN = R * T / (2 * F) * ln(Cao / Cai)
- i_Na = g_Na * O_Na * (V - E_Na)
- E_Na = R * T / F * ln((0.9 * Nao + 0.1 * Ko) / (0.9 * Nai + 0.1 * Ki))
- C_Na3 = 1 - (O_Na + C_Na1 + C_Na2 + IF_Na + I1_Na + I2_Na + IC_Na2 + IC_Na3)
- alpha_Na11 = 3.802 / (0.1027 * exp((-(V + 2.5)) / 17) + 0.2 * exp((-(V + 2.5)) / 150))
- alpha_Na12 = 3.802 / (0.1027 * exp((-(V + 2.5)) / 15) + 0.23 * exp((-(V + 2.5)) / 150))
- alpha_Na13 = 3.802 / (0.1027 * exp((-(V + 2.5)) / 12) + 0.25 * exp((-(V + 2.5)) / 150))
- beta_Na11 = 0.1917 * exp((-(V + 2.5)) / 20.3)
- beta_Na12 = 0.2 * exp((-(V - 2.5)) / 20.3)
- beta_Na13 = 0.22 * exp((-(V - 7.5)) / 20.3)
- alpha_Na3 = 7e-07 * exp((-(V + 7)) / 7.7)
- beta_Na3 = 0.0084 + 2e-05 * (V + 7)
- alpha_Na2 = 1 / (0.188495 * exp((-(V + 7)) / 16.6) + 0.393956)
- beta_Na2 = alpha_Na13 * alpha_Na2 * alpha_Na3 / (beta_Na13 * beta_Na3)
- alpha_Na4 = alpha_Na2 / 1000
- beta_Na4 = alpha_Na3
- alpha_Na5 = alpha_Na2 / 95000
- beta_Na5 = alpha_Na3 / 50
- i_Nab = g_Nab * (V - E_Na)
- i_Kto_f = g_Kto_f * ato_f^3 * ito_f * (V - E_K)
- E_K = R * T / F * ln(Ko / Ki)
- alpha_a = 0.18064 * exp(0.03577 * (V + 30))
- beta_a = 0.3956 * exp((-0.06237) * (V + 30))
- alpha_i_fast_transient_outward_potassium_current = 0.000152 * exp((-(V + 13.5)) / 7) / (0.0067083 * exp((-(V + 33.5)) / 7) + 1)
- beta_i_fast_transient_outward_potassium_current = 0.00095 * exp((V + 33.5) / 7) / (0.051335 * exp((V + 33.5) / 7) + 1)
- i_Kto_s = g_Kto_s * ato_s * ito_s * (V - E_K)
- ass = 1 / (1 + exp((-(V + 22.5)) / 7.7))
- iss = 1 / (1 + exp((V + 45.2) / 5.7))
- tau_ta_s = 0.493 * exp((-0.0629) * V) + 2.058
- tau_ti_s = 270 + 1050 / (1 + exp((V + 45.2) / 5.7))
- i_K1 = 0.2938 * Ko / (Ko + 210) * (V - E_K) / (1 + exp(0.0896 * (V - E_K)))
- i_Ks = g_Ks * nKs^2 * (V - E_K)
- alpha_n = 4.81333e-06 * (V + 26.5) / (1 - exp((-0.128) * (V + 26.5)))
- beta_n = 9.53333e-05 * exp((-0.038) * (V + 26.5))
- i_Kur = g_Kur * aur * iur * (V - E_K)
- tau_aur = 0.493 * exp((-0.0629) * V) + 2.058
- tau_iur = 1200 - 170 / (1 + exp((V + 45.2) / 5.7))
- i_Kss = g_Kss * aKss * iKss * (V - E_K)
- tau_Kss = 39.3 * exp((-0.0862) * V) + 13.17
- i_Kr = g_Kr * O_K * (V - E_try)
- E_try = R * T / F * ln((0.98 * Ko + 0.02 * Nao) / (0.98 * Ki + 0.02 * Nai))
- C_K0 = 1 - (C_K1 + C_K2 + O_K + I_K)
- alpha_a0 = 0.022348 * exp(0.01176 * V)
- beta_a0 = 0.047002 * exp((-0.0631) * V)
- alpha_a1 = 0.013733 * exp(0.038198 * V)
- beta_a1 = 6.89e-05 * exp((-0.04178) * V)
- alpha_i_rapid_delayed_rectifier_potassium_current = 0.090821 * exp(0.023391 * (V + 5))
- beta_i_rapid_delayed_rectifier_potassium_current = 0.006497 * exp((-0.03268) * (V + 5))
- i_NaK = i_NaK_max * f_NaK * 1 / (1 + (Km_Nai / Nai)^1.5) * Ko / (Ko + Km_Ko)
- f_NaK = 1 / (1 + 0.1245 * exp((-0.1) * V * F / (R * T)) + 0.0365 * sigma * exp((-V) * F / (R * T)))
- sigma = 1 / 7 * (exp(Nao / 67300) - 1)
- i_ClCa = g_ClCa * O_ClCa * Cai / (Cai + Km_Cl) * (V - E_Cl)
- O_ClCa = 0.2 / (1 + exp((-(V - 46.7)) / 7.8))

Parameters
time_environment (time) millisecond; V = -82.4202 millivolt; Cm = 1 microF per cm2; Vmyo = 2.584e-05 microlitre; VJSR = 1.2e-07 microlitre; VNSR = 2.098e-06 microlitre; Vss = 1.485e-09 microlitre; Acap = 0.0001534 cm2; Ko = 5400 micromolar; Nao = 140000 micromolar; Cao = 1800 micromolar; R = 8.314 joule per mole kelvin
T = 298 kelvin; F = 96.5 coulomb per millimole; stim_start = 20 millisecond; stim_end = 100000 millisecond; stim_period = 71.43 millisecond; stim_duration = 0.5 millisecond; stim_amplitude = -80 picoA per picoF; Cai = 0.115001 micromolar; Cass = 0.115001 micromolar; CaJSR = 1299.5 micromolar; CaNSR = 1299.5 micromolar; CMDN_tot = 50 micromolar
CSQN_tot = 15000 micromolar; Km_CMDN = 0.238 micromolar; Km_CSQN = 800 micromolar; k_plus_htrpn = 0.00237 per micromolar millisecond; k_minus_htrpn = 3.2e-05 per millisecond; k_plus_ltrpn = 0.0327 per micromolar millisecond; k_minus_ltrpn = 0.0196 per millisecond; P_RyR = 0; v1 = 4.5 per millisecond; tau_tr = 20 millisecond; v2 = 1.74e-05 per millisecond; tau_xfer = 8 millisecond
v3 = 0.45 micromolar per millisecond; Km_up = 0.5 micromolar; LTRPN_tot = 70 micromolar; HTRPN_tot = 140 micromolar; LTRPN_Ca = 11.2684 micromolar; HTRPN_Ca = 125.29 micromolar; P_O1 = 1.49102e-05; P_O2 = 9.51726e-11; P_C2 = 0.00016774; k_plus_a = 0.006075 micromolar4 per millisecond; k_minus_a = 0.07125 per millisecond; k_plus_b = 0.00405 micromolar3 per millisecond
k_minus_b = 0.965 per millisecond; k_plus_c = 0.009 per millisecond; k_minus_c = 0.0008 per millisecond; m = 3; n = 4; i_CaL_max = 7 picoA per picoF; E_CaL = 63 millivolt; g_CaL = 0.1729 milliS per microF; O = 9.30308e-19; C2 = 0.000124216; C3 = 5.78679e-09; C4 = 1.19816e-13
I1 = 4.97923e-19; I2 = 3.45847e-14; I3 = 1.85106e-14; Kpcb = 0.0005 per millisecond; Kpc_max = 0.23324 per millisecond; Kpc_half = 20 micromolar; i_pCa_max = 1 picoA per picoF; Km_pCa = 0.5 micromolar; k_NaCa = 292.8 picoA per picoF; K_mNa = 87500 micromolar; K_mCa = 1380 micromolar; k_sat = 0.1
eta = 0.35; g_Cab = 0.000367 milliS per microF; Nai = 14237.1 micromolar; g_Na = 13 milliS per microF; O_Na = 7.13483e-07; C_Na1 = 0.000279132; C_Na2 = 0.020752; I1_Na = 6.73345e-07; I2_Na = 1.55787e-09; IF_Na = 0.000153176; IC_Na2 = 0.0113879; IC_Na3 = 0.34278
g_Nab = 0.0026 milliS per microF; Ki = 143720 micromolar; g_Kto_f = 0.4067 milliS per microF; ato_f = 0.00265563; ito_f = 0.999977; g_Kto_s = 0 milliS per microF; ato_s = 0.000417069; ito_s = 0.998543; g_Ks = 0.00575 milliS per microF; nKs = 0.000262753; g_Kur = 0.16 milliS per microF; aur = 0.000417069
iur = 0.998543; g_Kss = 0.05 milliS per microF; aKss = 0.000417069; iKss = 1; g_Kr = 0.078 milliS per microF; O_K = 0.000175298; C_K1 = 0.000992513; C_K2 = 0.000641229; I_K = 3.19129e-05; kb = 0.036778 per millisecond; kf = 0.023761 per millisecond; i_NaK_max = 0.88 picoA per picoF
Km_Nai = 21000 micromolar; Km_Ko = 1500 micromolar; g_ClCa = 10 milliS per microF; E_Cl = -40 millivolt; Km_Cl = 10 micromolar

This is Bondarenko2004_Myocyte_AP_apical (BioModels MODEL1150151512).

Publication: PMID 15142845

This the model from the article:
Computer model of action potential of mouse ventricular myocytes.
Bondarenko VE, Szigeti GP, Bett GC, Kim SJ, Rasmusson RL Am. J. Physiol. Heart Circ. Physiol. 2004 Sep;287(3):H1378-403. Pubmed ID: 15142845 , doi: 10.1152/ajpheart.00185.2003 .
Abstract:
We have developed a mathematical model of the mouse ventricular myocyte action potential (AP) from voltage-clamp data of the underlying currents and Ca 2+ transients. Wherever possible, we used Markov models to represent the molecular structure and function of ion channels. The model includes detailed intracellular Ca 2+ dynamics, with simulations of localized events such as sarcoplasmic Ca 2+ release into a small intracellular volume bounded by the sarcolemma and sarcoplasmic reticulum. Transporter-mediated Ca 2+ fluxes from the bulk cytosol are closely matched to the experimentally reported values and predict stimulation rate-dependent changes in Ca 2+ transients. Our model reproduces the properties of cardiac myocytes from two different regions of the heart: the apex and the septum. The septum has a relatively prolonged AP, which reflects a relatively small contribution from the rapid transient outward K + current in the septum. The attribution of putative molecular bases for several of the component currents enables our mouse model to be used to simulate the behavior of genetically modified transgenic mice.
This SBML model has been converted from a CellML model (see: Bondarenko 2004 vers. 5 var. 1 ) in the CellML repository .
It has been slightly changed and a parameter E_try been introduced to make it valid SBML. The CellML model was orginally created by:
James Lawson
Auckland Bioengineering Institute
j.lawson(at)auckland.ac.nz
From the original CellML model:
The original CellML model version "has been curated by Penny Noble from Oxford University and is known to run in COR and PCEnv. This model represents the APICAL CELL variant as described in Bondarenko et al.'s 2004 paper and all units are consistent. The model is able to reproduce the action potential traces from Figure 16 of the publication. This model has a PCEnv session file associated with it."